Pathway figure: EGF and TPA mediated pathway to phosphorylate serines in the SCFBTRCP recognition site of PDCD4-protein in Huh7 hepatoma cells
Paper: Control Mechanisms of the Tumor Suppressor PDCD4: Expression and Functions. Sachiko Matsuhashi, et al. Int J Mol Sci. 2019 May;20(9):2304. PMC6539695, Figure 7
Automatic matches of the figure's words to Homo sapiens gene names (unchecked): EGF, MTOR, PDCD4

Caption: EGF and TPA mediated pathway to phosphorylate serines in the SCFβTRCP recognition site of PDCD4-protein in Huh7 hepatoma cells. EGF activates PI3K-Akt-mTOR-S6K1 signaling pathway and the activated S6K1 phosphorylates PDCD4-protein at S67 and S76. TPA-mediated pathway via PKC-δ and/or PKC-ε may phosphorylate S71 and S76. PKC-dependent activation of S6K1 was not observed in Huh7 hepatoma cells.
